Tetrahydrofolate interconversion in Salmonella typhimurium (strain LT2 / SGSC1412 / ATCC 700720)

Class: One-carbon metabolism

Member: Bifunctional protein FolD, gene folD (STM0542), UniProt P58688, EC 1.5.1.5, 3.5.4.9
  (6R)-5,10-methylene-5,6,7,8-tetrahydrofolate + NADP(+) = (6R)-5,10-methenyltetrahydrofolate + NADPH [RHEA:22812]
  (6R)-5,10-methenyltetrahydrofolate + H2O = (6R)-10-formyltetrahydrofolate + H(+) [RHEA:23700]
  Function: Catalyzes the oxidation of 5,10-methylenetetrahydrofolate to 5,10-methenyltetrahydrofolate and then the hydrolysis of 5,10-methenyltetrahydrofolate to 10-formyltetrahydrofolate.
  Evidence for the pathway: by sequence model
Member: Serine hydroxymethyltransferase, gene glyA (STM2555), UniProt P0A2E1, EC 2.1.2.1
  (6R)-5,10-methylene-5,6,7,8-tetrahydrofolate + glycine + H2O = (6S)-5,6,7,8-tetrahydrofolate + L-serine [RHEA:15481]
  Cofactors: pyridoxal 5'-phosphate
  Location: Cytoplasm
  Evidence for the pathway: by sequence model
Member: 5,10-methylenetetrahydrofolate reductase, gene metF (STM4105), UniProt P11003, EC 1.5.1.54
  (6R)-5,10-methylene-5,6,7,8-tetrahydrofolate + NADH + H(+) => (6S)-5-methyl-5,6,7,8-tetrahydrofolate + NAD(+) [RHEA:19821]
  Cofactors: FAD
  Function: Catalyzes the NADH-dependent reduction of 5,10-methylenetetrahydrofolate to 5-methyltetrahydrofolate. Is required to provide the methyl group necessary for methionine synthetase to convert homocysteine to methionine; the methyl group is given by 5-methyltetrahydrofolate.
